A microbial biotransformation rule
Maleylpyruvate -> Fumarate + Pyruvate
Aerobic Likelihood: Likely
EAWAG-BBD Reaction(s):
Not found
Comments:
This rule handles the lower hydroquinone pathway, and includes isomerization of the maleylpyruvate or maleylacetoacetate cis double bond (bt0290) and hydrolytic cleavage of the fumarylpyruvate or fumarylacetoacetate intermediate (bt0088 or bt0200) to produce fumarate and pyruvate or acetoacetate.
Similarities:
bt0373: 1,3-Diketone --> Ketone + Carboxylate
Enzymes whose known reactions match this rule in silico (enviLink): fumarylpyruvate hydrolase (EC 3.7.1.-); fumarylacetoacetase (EC 3.7.1.2).

Rule bt0358: Maleylacetoacetate -> Fumarate + Acetoacetate.